Pathway figure: Wnt Signaling in the Breast: From Development to Disease
Paper: Wnt Signaling in the Breast: From Development to Disease. Willy Antoni Abreu de Oliveira, et al. Front Cell Dev Biol. 2022;10:884467. PMC9157790, F1
Possible Homo sapiens genes, matched automatically to the figure's text: WNT1, WNT2, WNT2B, WNT3, WNT3A, WNT4, WNT6, WNT7A, WNT7B, WNT8A, WNT8B, WNT9A, WNT9B, WNT10A, WNT10B, WNT11, WNT16, WNT5A, WNT5B, PORCN, WLS

Caption: Wnt ligand secretion. In Wnt secreting cells, immature Wnt proteins are palmitoylated in the endoplasmic reticulum by the porcupine acyl transferase (PORCN). This is an essential step in the Wnt secretory pathway. Lipid-modified Wnt ligands are then transported in secretory vesicles to the plasma membrane with the help of the transmembrane protein Evi/WLS.
